Diethylnitrosamine
Danio rerio, Comparative Toxicogenomics Database, MeSH D004052

Effects on cell and tissue processes:
- Diethylnitrosamine results in increased positive regulation of leukocyte proliferation, in Neutrophils (PMID 29902668)
